MNXR113312: (3S)-2,3-epoxy-2,3-dihydrosqualene mutase (cyclizing, delta-amyrin-forming)

Reaction: delta-amyrin (MNXM5120) = (S)-2,3-epoxysqualene (MNXM727928)
Mass and charge balanced.
Compounds:
- delta-amyrin (MNXM5120; chebi:63467), C30H50O, charge 0, SMILES CC1(C)CC[C@]2(C)CC[C@]3(C)C(=C2C1)CC[C@@H]1[C@@]2(C)CC[C@H](O)C(C)(C)[C@@H]2CC[C@]13C
- (S)-2,3-epoxysqualene (MNXM727928; chebi:15441), C30H50O, charge 0, SMILES CC(C)=CCC/C(C)=C/CC/C(C)=C/CC/C=C(\C)CC/C=C(\C)CC[C@@H]1OC1(C)C
EC numbers: 5.4.99.55 (delta-amyrin synthase)

The same reaction in each source database:
- KEGG R09915 ((3S)-2,3-epoxy-2,3-dihydrosqualene mutase (cyclizing, delta-amyrin-forming)): (S)-2,3-Epoxysqualene <=> delta-Amyrin
- MetaCyc RXN-12847: (3S)-2,3-epoxy-2,3-dihydrosqualene => delta-amyrin
- Rhea 31883: (S)-2,3-epoxysqualene = delta-amyrin
- ModelSEED rxn16753 ((3S)-2,3-epoxy-2,3-dihydrosqualene mutase (cyclizing, delta-amyrin-forming); R09915; SlTTS2 (gene name); delta-amyrin synthase): Squalene 2,3-oxide = delta-Amyrin
